Candidate Homo sapiens genes, from OCR of the figure and alias matching: TNF, SPHK1, RAC1, NFATC3

Caption: Sphingolipid metabolism in lung pathologies. Sphingolipid metabolism promotes pulmonary fibrosis via TGF- and IL-13 signaling. Sphingolipid metabolism induces phospholipase C to enhance the progression of pulmonary arterial hypertension. In the context of lung cancer, sphingolipid metabolism has been shown to impact angiogenesis via the Rac1 pathway. Additionally, sphingolipid metabolism is involved in the inflammatory phenotype associated with SARS-CoV-2 infection.
Paper: Sphingolipids in Lung Pathology in the Coronavirus Disease Era: A Review of Sphingolipid Involvement in the Pathogenesis of Lung Damage. Saad A. Khan, et al. Front Physiol. 2021;12:760638. PMC8531546, F2
Pathway figure: Sphingolipids in Lung Pathology in the Coronavirus Disease Era: A Review of Sphingolipid Involvement in the Pathogenesis of Lung Damage
